Pathway figure: SUMOylation of Jra regulates the gut immune response
Paper: SUMOylation of Jun fine-tunes the Drosophila gut immune response. Amarendranath Soory, et al. PLoS Pathog. 2022 Mar;18(3):e1010356. PMC8929699, F7
Text mining of the figure suggests these Drosophila melanogaster genes: E3, Rel, Jra, imd, Tak1, pirk, bsk, dop, ot, Scr

Caption: A. Peptidoglycan recognizing receptors on the cellular surface recognize pathogens and activate the Imd signalling cascade. Both Rel and Jra are transcriptional effectors for this pathway and they act to evoke a robust immune response. Our data places Jra as an important effector and modulator of the immune GRN (left panel). In a scenario where Jra is resistant to SUMO conjugation (right panel), we find that the immune response is dampened, favouring the proliferation of the pathogen. B. A small fraction of SUMOylated Jra can influence the robustness of the host defense response in the gut. We propose that the SUMO conjugation/deconjugation of Jra is a dynamic process, regulated by the nuclear SUMO conjugation machinery, and occurring on the promoters Jra target genes. Dynamic cycles of SUMOylation fine-tunes the activity of Jra with SUMOylated Jra maintained at low levels, i.e. <<5% of total Jra. C. The mechanism for effect of SUMO conjugation on Jra mediated transcription in Drosophila is not clear. Multiple possibilities exist; SUMOylation may influence activation and/or repression by Jra, and this activity may depend on context, with SUMOylated Jra interacting differentially with the transcriptional machinery at Jra target promoters. Images for this figure have been generated using BioRender.
